Olfr786 (MGI:MGI:3030620)
GO-CAM causal activity model. Organism: Mus musculus.

Annotated activities:
- Or6c1b acts causally upstream of or within sensory perception of smell [PMID 14611657]
- Or6c1b acts causally upstream of or within G protein-coupled receptor signaling pathway [PMID 14611657]
- Or6c1b has olfactory receptor activity [PMID 14611657]
Other statements:
- Or6c1b (located in membrane) [PMID 14611657]